EC 3.2.2.2: inosine nucleosidase (BRENDA)
Reaction: Inosine + H2O = D-ribose + hypoxanthine
Class: inosine nucleosidase
BRENDA pathways: purine metabolism
KEGG pathways: Biosynthesis of secondary metabolites; Purine metabolism
MetaCyc pathways: adenine and adenosine salvage II; adenosine nucleotides degradation I; guanine and guanosine salvage II; guanosine nucleotides degradation I; guanosine nucleotides degradation II

Protein:
- Azotobacter vinelandii, Azotobacter vinelandii 0, Escherichia coli, Bacillus anthracis, Lupinus luteus, Saccharolobus solfataricus, Saccharolobus solfataricus P2, Arabidopsis thaliana, Penicillium viridicatum, Penicillium viridicatum NRC 3712 [Yoshino 1988, Yoshino 1978, Koch 1956, Redmond 2004, Boydston 2006, Szuwart 2006, Porcelli 2009, Jung 2009, Mach 2009, Elshafei 2011]
- Jerusalem artichoke; Helianthus tuberosus [Le Floc'h 1981]
- L. cv. Topaz; Lupinus luteus [Guranowski 1982]
- ecotype Columbia; Arabidopsis thaliana [Jung 2011]
- iunH (A7UHH1) (subsp. Kurstaki); Bacillus thuringiensis [Liang 2008]

Natural substrates and products:
- inosine + H2O -> hypoxanthine + D-ribose; Azotobacter vinelandii, Lupinus luteus, Helianthus tuberosus, Azotobacter vinelandii 0, Escherichia coli [Yoshino 1988, Guranowski 1982, Le Floc'h 1981, Yoshino 1978, Koch 1956]

Substrates and products:
- adenosine and xanthosine are poor substrates. No substrate are: 2'-deoxyguanosine, 2'-deoxyinosine, 2'-methylguanosine, pyrimidine nucleosides and 5'-GMP; Lupinus luteus [Szuwart 2006]
- the pure recombinant protein exhibits highest hydrolase activity for uridine, followed by inosine and adenosine; Arabidopsis thaliana [Jung 2009]
- 1-methylguanosine + H2O -> 1-methylguanine + D-ribose; Lupinus luteus [Szuwart 2006]
- 1-N2-ethenoguanosine + H2O -> 1-N2-ethenoguanine + D-ribose; Lupinus luteus [Szuwart 2006]
- 1-N2-isopropenoguanosine + H2O -> 1-N2-isopropenoguanine + D-ribose; Lupinus luteus [Szuwart 2006]
- 5-methyluridine + H2O -> D-ribose + 5-methyluracil; Arabidopsis thaliana [Jung 2011]
- 6-mercaptopurine riboside + H2O -> 6-mercaptopurine + D-ribose; Lupinus luteus [Guranowski 1982]
- 6-mercaptopurine riboside + H2O -> 6-mercaptopurine + D-ribose (inhibitor and substrate); Helianthus tuberosus [Le Floc'h 1981]
- 7-methylguanosine + H2O -> 7-methylguanine + D-ribose; Lupinus luteus [Szuwart 2006]
- 8-azainosine + H2O -> 8-azahypoxanthine + D-ribose; Lupinus luteus [Guranowski 1982]
- adenosine + H2O -> adenine + D-ribose; Lupinus luteus, Helianthus tuberosus, Azotobacter vinelandii, Azotobacter vinelandii 0, Saccharolobus solfataricus, Saccharolobus solfataricus P2, Bacillus thuringiensis [Guranowski 1982, Le Floc'h 1981, Yoshino 1978, Porcelli 2009, Liang 2008]
- adenosine + H2O -> D-ribose + adenine; Arabidopsis thaliana [Jung 2011]
- adenosine + H2O -> D-ribose + adenine (after 1 h, the rate of adenosine cleavage is about 12.5%); Penicillium viridicatum, Penicillium viridicatum NRC 3712 [Elshafei 2011]
- guanosine + H2O -> D-ribose + guanine (after 1 h, the rate of guanosine cleavage is about 16%); Penicillium viridicatum, Penicillium viridicatum NRC 3712 [Elshafei 2011]
- guanosine + H2O -> guanine + D-ribose; Lupinus luteus, Helianthus tuberosus, Azotobacter vinelandii, Azotobacter vinelandii 0, Saccharolobus solfataricus, Saccharolobus solfataricus P2, Bacillus thuringiensis [Guranowski 1982, Le Floc'h 1981, Yoshino 1978, Porcelli 2009, Liang 2008]
- guanosine + H2O -> guanine + D-ribose (guanosine is hydrolyzed 12% faster than inosine); Lupinus luteus [Szuwart 2006]
- inosine + H2O -> D-ribose + hypoxanthine; Arabidopsis thaliana [Jung 2009, Mach 2009]
- inosine + H2O -> D-ribose + hypoxanthine (best substrate); Penicillium viridicatum, Penicillium viridicatum NRC 3712 [Elshafei 2011]
- inosine + H2O -> D-ribose + hypoxanthine (isoform NSH2 shows highest hydrolysis capacity for inosine); Arabidopsis thaliana [Jung 2011]
- inosine + H2O -> hypoxanthine + D-ribose; Saccharolobus solfataricus, Saccharolobus solfataricus P2, Bacillus thuringiensis [Porcelli 2009, Liang 2008]
- inosine + H2O -> hypoxanthine + D-ribose (guanosine is hydrolyzed 12% faster than inosine); Lupinus luteus [Szuwart 2006]
- purine riboside + H2O -> purine + D-ribose (nebularine); Lupinus luteus [Guranowski 1982]
- uridine + H2O -> D-ribose + uracil; Arabidopsis thaliana [Jung 2011]
- xanthosine + H2O -> D-ribose + xanthine; Arabidopsis thaliana [Jung 2011]
- xanthosine + H2O -> xanthine + D-ribose; Lupinus luteus, Azotobacter vinelandii, Azotobacter vinelandii 0 [Guranowski 1982, Yoshino 1978]

Metals and ions:
- Ca2+; Saccharolobus solfataricus [Porcelli 2009]
- Ca2+ (up to 6fold activation by exogenous CaCl2 or Ca(NO3)2); Lupinus luteus [Szuwart 2006]

Inhibitors (-):
- 2'-deoxyguanosine (competitive); Lupinus luteus [Szuwart 2006]
- 2'-methylguanosine (competitive); Lupinus luteus [Szuwart 2006]
- 6-mercaptopurine riboside; Helianthus tuberosus [Le Floc'h 1981]
- adenine (binds to I2-site; partial noncompetitive); Azotobacter vinelandii [Yoshino 1988]
- adenine (partial noncompetitive); Azotobacter vinelandii [Yoshino 1978]
- adenosine (competitive); Lupinus luteus [Szuwart 2006]
- ATP (binds to I1- and I2-site, noncompetitive inhibition, ligand exclusion model); Azotobacter vinelandii [Yoshino 1988]
- Co2+ (24.2% residual activity at 0.1 M using inosine as substrate, 25.8% residual activity at 0.1 M using guanosine as substrate, 33.3% residual activity at 0.1 M using adenosine as substrate); Penicillium viridicatum [Elshafei 2011]
- Cu2+ (10.6% residual activity at 0.1 M using inosine as substrate, 9.67% residual activity at 0.1 M using guanosine as substrate, complete inhibition at 0.1 M using adenosine as substrate); Penicillium viridicatum [Elshafei 2011]
- EDTA; Saccharolobus solfataricus [Porcelli 2009]
- Fe2+ (60.6% residual activity at 0.1 M using inosine as substrate, 54.8% residual activity at 0.1 M using guanosine as substrate, 66.6% residual activity at 0.1 M using adenosine as substrate); Penicillium viridicatum [Elshafei 2011]
- guanine (competitive); Lupinus luteus [Szuwart 2006]
- hypoxanthine (binds to I2-site; partial noncompetitive); Azotobacter vinelandii [Yoshino 1988]
- hypoxanthine (partial noncompetitive); Azotobacter vinelandii [Yoshino 1978]
- Mg2+ (62.1% residual activity at 0.1 M using inosine as substrate, 74.2% residual activity at 0.1 M using guanosine as substrate, 75% residual activity at 0.1 M using adenosine as substrate); Penicillium viridicatum [Elshafei 2011]
- Mn2+; Lupinus luteus [Szuwart 2006]
- Mn2+ (complete inhibition at 0.1 M using inosine, adenosine or guanosine as substrate); Penicillium viridicatum [Elshafei 2011]
- NaCN (60.6% residual activity at 0.1 M using inosine as substrate, 38.7% residual activity at 0.1 M using guanosine as substrate, 41.6% residual activity at 0.1 M using adenosine as substrate); Penicillium viridicatum [Elshafei 2011]
- nucleoside diphosphates (less effective inhibitor compared to nucleoside triphosphates, non competitive inhibition); Azotobacter vinelandii [Yoshino 1978]
- nucleoside monophosphates (slight inhibition or no effect); Azotobacter vinelandii [Yoshino 1978]
- nucleoside triphosphates (most potent inhibitor, non competitive inhibition); Azotobacter vinelandii [Yoshino 1978]
- Theobromine (at alkaline pH); Escherichia coli [Koch 1956]
- Zn2+; Lupinus luteus [Szuwart 2006]
- Zn2+ (57.5% residual activity at 0.1 M using inosine as substrate, 45.2% residual activity at 0.1 M using guanosine as substrate, 41.6% residual activity at 0.1 M using adenosine as substrate); Penicillium viridicatum [Elshafei 2011]

IC50:
- 0.0015 mM for 2'-deoxyguanosine (pH 4.8); Lupinus luteus [Szuwart 2006]
- 0.0036 mM for 2'-methylguanosine (pH 4.8); Lupinus luteus [Szuwart 2006]
- 0.0097 mM for guanine (pH 4.8); Lupinus luteus [Szuwart 2006]
- 0.021 mM for adenosine (pH 4.8); Lupinus luteus [Szuwart 2006]
- 0.06 mM for Mn2+ (pH 4.8); Lupinus luteus [Szuwart 2006]
- 0.06 mM for Zn2+ (pH 4.8); Lupinus luteus [Szuwart 2006]

KM:
- kinetics; Arabidopsis thaliana [Jung 2009]
- 0.0025 mM for Inosine; Helianthus tuberosus [Le Floc'h 1981]
- 0.0027 mM for guanosine (pH 4.8); Lupinus luteus [Szuwart 2006]
- 0.0027 mM for Inosine (pH 4.8); Lupinus luteus [Szuwart 2006]
- 0.0085 mM for guanosine; Helianthus tuberosus [Le Floc'h 1981]
- 0.06 mM for adenosine; Saccharolobus solfataricus [Porcelli 2009]
- 0.065 mM for Inosine; Lupinus luteus [Guranowski 1982]
- 0.16 mM for guanosine; Saccharolobus solfataricus [Porcelli 2009]
- 0.34 mM for Inosine; Saccharolobus solfataricus [Porcelli 2009]
- 0.399 mM for Inosine; Bacillus thuringiensis [Liang 2008]
- 0.44 mM for methyluridine (pH and temperature not specified in the publication); Arabidopsis thaliana [Jung 2011]
- 0.47 mM for adenosine; Lupinus luteus [Guranowski 1982]
- 0.65 mM for Inosine (pH 7.1); Azotobacter vinelandii [Yoshino 1978]
- 0.7 mM for adenosine (pH and temperature not specified in the publication); Arabidopsis thaliana [Jung 2011]
- 0.8 mM for uridine (pH and temperature not specified in the publication); Arabidopsis thaliana [Jung 2011]
- 0.85 mM for Inosine (pH 9.0); Azotobacter vinelandii [Yoshino 1978]
- 1.2 mM for Xanthosine (pH 7.1); Azotobacter vinelandii [Yoshino 1978]
- 1.4 mM for Inosine (pH and temperature not specified in the publication); Arabidopsis thaliana [Jung 2011]
- 1.4 mM for Inosine (recombinant enzyme expressed in Escherichia coli); Arabidopsis thaliana [Jung 2009]
- 1.69 mM for Xanthosine (pH and temperature not specified in the publication); Arabidopsis thaliana [Jung 2011]

kcat:
- 23.3 s-1 for Inosine; Saccharolobus solfataricus [Porcelli 2009]
- 29.1 s-1 for guanosine; Saccharolobus solfataricus [Porcelli 2009]
- 3.8 s-1 for adenosine; Saccharolobus solfataricus [Porcelli 2009]
- 48.9 s-1 for Inosine; Bacillus thuringiensis [Liang 2008]

Specific activity:
- 0.00275 µmol/min/mg (substrate: inosine); Lupinus luteus [Guranowski 1982]
- 1.32 µmol/min/mg (guanosine); Bacillus thuringiensis [Liang 2008]
- 11.76 µmol/min/mg (adenosine); Bacillus thuringiensis [Liang 2008]
- 14.5 µmol/min/mg (purified recombinant enzyme, substrate inosine); Arabidopsis thaliana [Jung 2009]
- 2.33 µmol/min/mg; Azotobacter vinelandii [Yoshino 1978]
- 57.2 µmol/min/mg (inosine); Bacillus thuringiensis [Liang 2008]
- 9.25 µmol/min/mg (pH 4.8); Lupinus luteus [Szuwart 2006]

Function:
- physiological function (isoform NSH2 acts during the late phase of senescence and supports inosine breakdown); Arabidopsis thaliana [Jung 2011]

Localisation:
- cytoplasm; Arabidopsis thaliana [Mach 2009]
- cytosol; Arabidopsis thaliana [Jung 2011]
- exosporium; Bacillus anthracis [Redmond 2004]

Source tissue:
- cotyledon (5fold increase in activity during seed germination); Lupinus luteus [Szuwart 2006]
- culture condition:nitrate-grown cell; Penicillium viridicatum [Elshafei 2011]
- guard cell; Arabidopsis thaliana [Jung 2009, Mach 2009]
- leaf; Arabidopsis thaliana [Jung 2011]
- pollen; Arabidopsis thaliana [Jung 2009, Mach 2009]
- root; Arabidopsis thaliana [Jung 2009, Mach 2009]
- root tip; Arabidopsis thaliana [Jung 2009, Mach 2009]
- seed; Lupinus luteus [Guranowski 1982, Szuwart 2006]
- seedling; Lupinus luteus [Guranowski 1982, Szuwart 2006]
- shoot; Helianthus tuberosus [Le Floc'h 1981]
- vascular cell (of roots and in root tips); Arabidopsis thaliana [Jung 2009, Mach 2009]

Variants:
- mutant strains lacking the basal layer protein exsY and devoid of exosporium lack detectable levels of collagen-like glycoprotein BclA and the basal layer proteins BxpB, BxpC, CotY, and inosine-uridine-preferring nucleoside hydrolase. The mutation does not affect spore production and germination efficiencies or spore resistance but does influence the course of spore outgrow; Bacillus anthracis [Boydston 2006]
- mutants expressing the Arabidopsis thaliana enzyme or the homologue from Oryza sativa exhibit resistance toward toxic fluorouridine, fluorouracil, and fluoroorotic acid. Mutants with increased and decreased nucleosidase activity are delayed in germination; Arabidopsis thaliana [Jung 2009]

Subunits:
- homodimer (2 * 34000 Da, SDS-PAGE, predicted: 34325 Da/subunit, intersubunit disulfide bond); Saccharolobus solfataricus [Porcelli 2009]
- monomer (1 * 80000, SDS-PAGE); Lupinus luteus [Szuwart 2006]

Molecular weight:
- 34000 Da (2 * 34000 Da, SDS-PAGE, predicted: 34325 Da/subunit, intersubunit disulfide bond); Saccharolobus solfataricus [Porcelli 2009]
- 62000 Da (gel filtration); Lupinus luteus [Guranowski 1982]
- 70000 Da (gel filtration); Azotobacter vinelandii, Saccharolobus solfataricus [Yoshino 1978, Porcelli 2009]
- 80000 Da (gel filtration); Lupinus luteus [Szuwart 2006]

pH optimum:
- 4; Penicillium viridicatum [Elshafei 2011]
- 4.7-5.5; Lupinus luteus [Szuwart 2006]
- 5-7; Helianthus tuberosus [Le Floc'h 1981]
- 6; Bacillus thuringiensis [Liang 2008]
- 7 (substrate: xanthosine); Azotobacter vinelandii [Yoshino 1978]
- 7.5; Escherichia coli [Koch 1956]
- 8 (around pH 8); Lupinus luteus [Guranowski 1982]
- 9 (substrate: inosine); Azotobacter vinelandii [Yoshino 1978]

pH range:
- 7-9.5; Azotobacter vinelandii [Yoshino 1978]
- 9 (50% of the optimum value); Helianthus tuberosus [Le Floc'h 1981]
- 9 (no xanthosine hydrolysis above this temperature); Azotobacter vinelandii [Yoshino 1978]

Temperature optimum:
- 105 °C; Saccharolobus solfataricus [Porcelli 2009]
- 50 °C; Penicillium viridicatum [Elshafei 2011]
- 80 °C; Bacillus thuringiensis [Liang 2008]

Temperature range:
- 105-115 °C (105°C: maximal activity, 115°C: 50% of maximal activity); Saccharolobus solfataricus [Porcelli 2009]
- 70-100 °C (high activity); Bacillus thuringiensis [Liang 2008]

pI:
- 5.92 (estimated); Saccharolobus solfataricus [Porcelli 2009]

Thermal stability:
- 100 °C (half-live 45 min); Saccharolobus solfataricus [Porcelli 2009]
- 105 °C (half-live 30 min); Saccharolobus solfataricus [Porcelli 2009]
- 110 °C (half-live 15 min); Saccharolobus solfataricus [Porcelli 2009]
- 50-60 °C (the enzyme shows 68.18%, 45.45% and 28.78% residual activities for inosine hydrolysis after 4 min, 6 min, and 8 min of incubation, respectively, at 50°C. The enzyme is completely inactivated after 10 min at 50°C and 4 min at 60°C); Penicillium viridicatum [Elshafei 2011]
- 90 °C (100% activity after 1h, apparent melting temperature: 107°C); Saccharolobus solfataricus [Porcelli 2009]

Stability:
- hydrolysis activity for inosine, guanosine and adenosine is highest in citrate-phosphate buffer; Penicillium viridicatum [Elshafei 2011]

Storage:
- -20°C, tolerates repeated freeze-thawing; Lupinus luteus [Guranowski 1982]
- -25°C, highly stable at deep-freeze conditions; Helianthus tuberosus [Le Floc'h 1981]
- -5°C, in citrate-phosphate buffer (pH 4.0), the enzyme retains 100%, 95.7%, 93,6% and 82.9% activity for inosine hydrolysis after 24 h, 48 h, 72 h and 120 h of incubation, respectively; Penicillium viridicatum [Elshafei 2011]
- 4°C, highly stable; Helianthus tuberosus [Le Floc'h 1981]

Cloning:
- URH1, DNA and amino acid sequence determination and analysis, expression in Escherichia coli, functional complementation of a yeast mutant, expression in transgenic Arabidopsis thaliana mutant plants under control of the CaMV 35S promoter; Arabidopsis thaliana [Jung 2009]

Purification:
- highly purified, 233fold; Azotobacter vinelandii [Yoshino 1978]
- partial purification; Lupinus luteus [Guranowski 1982]

Names used:
- guanosine-inosine-preferring nucleoside N-ribohydrolase; Lupinus luteus [Szuwart 2006]
- inosine hydrolase; Bacillus anthracis [Redmond 2004]
- inosine-adenosine-guanosine nucleoside hydrolase (purine-specific); Saccharolobus solfataricus [Porcelli 2009]
- NSH2 (isoform); Arabidopsis thaliana [Jung 2011]
- purine-specific nucleoside hydrolase; Bacillus thuringiensis [Liang 2008]

References:
[Yoshino 1988] Yoshino, M.; Tsukada, T. A kinetic study of inosine nucleosidase from Azotobacter vinelandii (1988), Int. J. Biochem., 20, 971-975.
[Guranowski 1982] Guranowski, A. Purine catabolism in plants (1982), Plant Physiol., 70, 344-349.
[Le Floc'h 1981] Le Floc'h, F.; Lafleuriel, J. The purine nucleosidases of Jerusalem artichoke shoots (1981), Phytochemistry, 20, 2127-2129.
[Yoshino 1978] Yoshino, M.; Tsukada, T.; Tsushima, K. Inosine nucleosidase from Azotobacter vinelandii. Purification and properties (1978), Arch. Microbiol., 119, 59-64.
[Koch 1956] Koch, A.L. Some enzymes of nucleoside metabolism of Escherichia coli (1956), J. Biol. Chem., 223, 535-549.
[Redmond 2004] Redmond, C.; Baillie, L.W.J.; Hibbs, S.; Moir, A.J.G.; Moir, A. Identification of proteins in the exosporium of Bacillus anthracis (2004), Microbiology, 150, 355-363.
[Boydston 2006] Boydston, J.A.; Yue, L.; Kearney, J.F.; Turnbough, C.L. The ExsY protein is required for complete formation of the exosporium of Bacillus anthracis (2006), J. Bacteriol., 188, 7440-7448.
[Szuwart 2006] Szuwart, M.; Starzynska, E.; Pietrowska-Borek, M.; Guranowski, A. Calcium-stimulated guanosine--inosine nucleosidase from yellow lupin (Lupinus luteus) (2006), Phytochemistry, 67, 1476-1485.
[Porcelli 2009] Porcelli, M.; Peluso, I.; Marabotti, A.; Facchiano, A.; Cacciapuoti, G. Biochemical characterization and homology modeling of a purine-specific ribonucleoside hydrolase from the archaeon Sulfolobus solfataricus: insights into mechanisms of protein stabilization (2009), Arch. Biochem. Biophys., 483, 55-65.
[Liang 2008] Liang, L.; He, X.; Liu, G.; Tan, H. The role of a purine-specific nucleoside hydrolase in spore germination of Bacillus thuringiensis (2008), Microbiology, 154, 1333-1340.
[Jung 2009] Jung, B.; Floerchinger, M.; Kunz, H.H.; Traub, M.; Wartenberg, R.; Jeblick, W.; Neuhaus, H.E.; Moehlmann, T. Uridine-ribohydrolase is a key regulator in the uridine degradation pathway of Arabidopsis (2009), Plant Cell, 21, 876-891.
[Mach 2009] Mach, J. Uridine ribohydrolase and the balance between nucleotide degradation and salvage (2009), Plant Cell, 21, 699.
[Elshafei 2011] Elshafei, A.; Mohamed, L.; Hassan, M. Degradation of purine ribonucleosides by extracts of Penicillium viridicatum (2011), Afr. J. Microbiol. Res., 5, 316-323.
[Jung 2011] Jung, B.; Hoffmann, C.; Moehlmann, T. Arabidopsis nucleoside hydrolases involved in intracellular and extracellular degradation of purines (2011), Plant J., 65, 703-711.